2,2-dichloro-1,1,1-trifluoroethane
Cavia porcellus, Comparative Toxicogenomics Database, MeSH C067411

2,2-dichloro-1,1,1-trifluoroethane results in increased activity of protein:
- CYP2E1 (PMID 12919722)

Interactions in context:
- CYP2E1 protein results in increased susceptibility to 2,2-dichloro-1,1,1-trifluoroethane (PMID 12451447)
